Reaction: dimethylallyl phosphate = isoprene + phosphate
Mass and charge balanced.

The same reaction in each source database:
- ModelSEED: DMAP = Phosphate + Isoprene

Names: Isoprene synthase; isoprene synthase
EC numbers: 4.2.3.27 (isoprene synthase)
Source identifiers: ModelSEED rxn13774
MetaNetX MNXR137710
